Curated chemical-gene interactions, Comparative Toxicogenomics Database
Organism: Caenorhabditis elegans

The compound results in increased expression of mRNA:
- cyp-14A2, cyp-14A5, cyp-37B1, gst-4, gst-5, haf-4, haf-9, mrp-1, mrp-3, mrp-6, mrp-8, pgp-1, pgp-10, pgp-11, pgp-12, pgp-14, pgp-2, pgp-3, pgp-5, pgp-6, pgp-9, pmp-4, pmp-5 (PMID 27246778)

Interactions in context:
- DYF-7 protein results in increased susceptibility to the compound (PMID 25224687)
- [Adenosine Monophosphate co-treated with the compound] results in increased activity of [GLC-1 protein binds to GLC-2 protein] (PMID 17408576)
- [Apomorphine co-treated with the compound] results in increased activity of [GLC-1 protein binds to GLC-2 protein] (PMID 17408576)
- the compound results in decreased activity of [GLC-1 protein binds to GLC-2 protein] (PMID 17408576)
- the compound results in increased activity of [GLC-1 protein binds to GLC-2 protein] (PMID 12196558)
- [the compound results in increased susceptibility to Adenosine Monophosphate] results in increased activity of [GLC-1 protein binds to GLC-2 protein] (PMID 17408576)
- HAF-1 affects the susceptibility to the compound (PMID 22840641)
- HAF-2 affects the susceptibility to the compound (PMID 22840641)
- HAF-3 affects the susceptibility to the compound (PMID 22840641)
- MRP-1 affects the susceptibility to the compound (PMID 22840641)
- MRP-2 affects the susceptibility to the compound (PMID 22840641)
- MRP-4 affects the susceptibility to the compound (PMID 22840641)
- MRP-5 affects the susceptibility to the compound (PMID 22840641)
- MRP-6 affects the susceptibility to the compound (PMID 22840641)
- MRP-7 affects the susceptibility to the compound (PMID 22840641)
- PGP-1 affects the susceptibility to the compound (PMID 22840641)
- PGP-12 affects the susceptibility to the compound (PMID 22840641)
- PGP-12 protein affects the susceptibility to the compound (PMID 29474375)
- PGP-14 affects the susceptibility to the compound (PMID 22840641)
- PGP-2 affects the susceptibility to the compound (PMID 22840641)
- PGP-4 affects the susceptibility to the compound (PMID 22840641)
- PGP-4 protein affects the susceptibility to the compound (PMID 29474375)

Effects on cell and tissue processes:
- [[Adenosine Monophosphate co-treated with the compound] results in increased activity of [GLC-1 protein binds to GLC-2 protein]] which affects adult locomotory behavior, in Corpus Striatum (PMID 17408576)
- [[Apomorphine co-treated with the compound] results in increased activity of [GLC-1 protein binds to GLC-2 protein]] which affects adult locomotory behavior, in Corpus Striatum (PMID 17408576)
- the compound results in increased activity of [[GLC-1 protein binds to GLC-2 protein] which results in increased chloride transmembrane transport], in HEK293 Cells (PMID 12196558)
- the compound results in increased activity of [[GLC-1 protein binds to GLC-2 protein] which results in increased chloride transmembrane transport], in Hippocampus, Neurons, Cells, Cultured (PMID 12196558)
- [Verapamil results in increased response to xenobiotic stimulus] which results in increased susceptibility to the compound (PMID 27246778)

Compound: Ivermectin (MeSH D007559)
